Chatterjee2010_BloodCoagulation (BioModels MODEL1108260014)

Publication: PMID 20941387

Compartments: compartment_1 (size 1)

Species
- TF: symbol species_1; initial 5e-12
- TF_VII: symbol species_2; initial 0
- VII: symbol species_3; initial 1e-08
- TF_VIIa: symbol species_4; initial 0
- VIIa: symbol species_5; initial 1e-10
- Xa: symbol species_6; initial 0
- IIa: symbol species_7; initial 0
- TF_VIIa_X: symbol species_8; initial 0
- X: symbol species_9; initial 1.6e-07
- TF_VIIa_Xa: symbol species_10; initial 0
- IX: symbol species_11; initial 9e-08
- TF_VIIa_IX: symbol species_12; initial 0
- IXa: symbol species_13; initial 0
- II: symbol species_14; initial 1.4e-06
- VIII: symbol species_15; initial 7e-10
- VIIIa: symbol species_16; initial 0
- IXa_VIIIa: symbol species_17; initial 0
- IXa_VIIIa_X: symbol species_18; initial 0
- VIIIa1_L: symbol species_19; initial 0
- VIIIa2: symbol species_20; initial 0
- V: symbol species_21; initial 2e-08
- Va: symbol species_22; initial 0
- Xa_Va: symbol species_23; initial 0
- Xa_Va_IIa: symbol species_24; initial 0
- mIIa: symbol species_25; initial 0
- TFPI: symbol species_26; initial 2.5e-09
- Xa_TFPI: symbol species_27; initial 0
- TF_VIIa_Xa_TFPI: symbol species_28; initial 0
- ATIII: symbol species_29; initial 3.4e-06
- Xa_ATIII: symbol species_30; initial 0
- mIIa_ATIII: symbol species_31; initial 0
- IXa_ATIII: symbol species_32; initial 0
- IIa_ATIII: symbol species_33; initial 0
- TF_VIIa_ATIII: symbol species_34; initial 0
- AMC: symbol species_35; initial 0
- Boc_VPR_MCA: symbol species_36; initial 1e-05
- Boc_VPR_MCA_IIa: symbol species_37; initial 0
- Boc_VPR: symbol species_38; initial 0
- XII: symbol species_39; initial 3.4e-07
- XIIa: symbol species_40; initial 0
- XIIa_XII: symbol species_41; initial 0
- PK: symbol species_42; initial 4.5e-07
- XIIa_PK: symbol species_43; initial 0
- K: symbol species_44; initial 0
- XII_K: symbol species_45; initial 0
- K.inhibited: symbol species_46; initial 0
- CTI: symbol species_47; initial 4.2e-06
- XIIa_CTI: symbol species_48; initial 0
- C1inh: symbol species_49; initial 2.5e-06
- XIIa_ATIII: symbol species_50; initial 0
- XI: symbol species_51; initial 3.1e-08
- XI_IIa: symbol species_52; initial 0
- XIa: symbol species_53; initial 0
- XIIa_XI: symbol species_54; initial 0
- XIa_C1inh: symbol species_55; initial 0
- XIa_alpha1AT: symbol species_56; initial 0
- alpha1AT: symbol species_57; initial 4.5e-05
- XIa_alpha2AP: symbol species_58; initial 0
- alpha2AP: symbol species_59; initial 1e-06
- XIa_IX: symbol species_60; initial 0
- IXa_X: symbol species_61; initial 0
- Xa_VIII: symbol species_62; initial 0
- VIIa_IX: symbol species_63; initial 0
- VIIa_X: symbol species_64; initial 0
- Fbg: symbol species_65; initial 9e-06
- Fbg_IIa: symbol species_66; initial 0
- FPA: symbol species_67; initial 0
- Fbn1: symbol species_68; initial 0
- Fbn1_IIa: symbol species_69; initial 0
- FPB: symbol species_70; initial 0
- Fbn2: symbol species_71; initial 0
- Fbn1x2: symbol species_72; initial 0
- Fbn1x2_IIa: symbol species_73; initial 0
- Fbn2x2: symbol species_74; initial 0
- Fbn2_IIa: symbol species_75; initial 0
- Fbn1x2_IIa_ATIII: symbol species_76; initial 0
- Fbn1_IIa_ATIII: symbol species_77; initial 0
- Fbn2_IIa_ATIII: symbol species_78; initial 0
- Xa_Va_II: symbol species_79; initial 0
- XIIa_C1inh: symbol species_80; initial 0
- XIa_ATIII: symbol species_81; initial 0

Reactions
1. R1: TF + VII <=> TF_VII
   rate = compartment_1 * (k1 * species_1 * species_3 - k2 * species_2)
   with k1 = 3.2e+06, k2 = 0.031
2. R2: TF + VIIa <=> TF_VIIa
   rate = compartment_1 * (k1 * species_1 * species_5 - k2 * species_4)
   with k1 = 2.3e+07, k2 = 3.1e-05
3. R3: TF_VIIa + VII => TF_VIIa + VIIa
   rate = compartment_1 * k1 * species_4 * species_3
   with k1 = 440000
4. R4: Xa + VII => Xa + VIIa
   rate = compartment_1 * k1 * species_6 * species_3
   with k1 = 1.3e+07
5. R5: IIa + VII => IIa + VIIa
   rate = compartment_1 * k1 * species_7 * species_3
   with k1 = 23000
6. R6: TF_VIIa + X <=> TF_VIIa_X
   rate = compartment_1 * (k1 * species_4 * species_9 - k2 * species_8)
   with k1 = 2.5e+07, k2 = 0.0105
7. R6b: TF_VIIa_X => TF_VIIa_Xa
   rate = compartment_1 * k1 * species_8
   with k1 = 6
8. R7: TF_VIIa + Xa <=> TF_VIIa_Xa
   rate = compartment_1 * (k1 * species_4 * species_6 - k2 * species_10)
   with k1 = 2.2e+07, k2 = 19
9. R8: TF_VIIa + IX <=> TF_VIIa_IX
   rate = compartment_1 * (k1 * species_4 * species_11 - k2 * species_12)
   with k1 = 1e+07, k2 = 2.4
10. R8b: TF_VIIa_IX => TF_VIIa + IXa
   rate = compartment_1 * k1 * species_12
   with k1 = 1.8
11. R9: II + Xa => IIa + Xa
   rate = compartment_1 * k1 * species_14 * species_6
   with k1 = 7500
12. R10: IIa + VIII => IIa + VIIIa
   rate = compartment_1 * k1 * species_7 * species_15
   with k1 = 2e+07
13. R11: VIIIa + IXa <=> IXa_VIIIa
   rate = compartment_1 * function_1(k1, species_16, species_13, k2, parameter_3, species_17)
   with k1 = 1e+07, k2 = 0.0001
14. R12: IXa_VIIIa + X <=> IXa_VIIIa_X
   rate = compartment_1 * function_1(k1, species_17, species_9, k2, parameter_3, species_18)
   with k1 = 1e+08, k2 = 1e-05
15. R12b: IXa_VIIIa_X => IXa_VIIIa + Xa
   rate = compartment_1 * k1 * species_18
   with k1 = 8.2
16. R13: VIIIa1_L + VIIIa2 <=> VIIIa
   rate = compartment_1 * function_1(k1, species_19, species_20, k2, parameter_3, species_16)
   with k1 = 22000, k2 = 6e-05
17. R14: IXa_VIIIa_X => VIIIa1_L + VIIIa2 + X + IXa
   rate = compartment_1 * k1 * species_18
   with k1 = 0.001
18. R15: IXa_VIIIa => VIIIa1_L + VIIIa2 + IXa
   rate = compartment_1 * k1 * species_17
   with k1 = 0.001
19. R16: IIa + V => IIa + Va
   rate = compartment_1 * k1 * species_7 * species_21
   with k1 = 2e+07
20. R17: Xa + Va <=> Xa_Va
   rate = compartment_1 * function_1(k1, species_6, species_22, k2, parameter_3, species_23)
   with k1 = 4e+08, k2 = 0.008
21. R18: Xa_Va + II <=> Xa_Va_II
   rate = compartment_1 * function_1(k1, species_23, species_14, k2, parameter_3, species_79)
   with k1 = 1e+08, k2 = 2.06
22. R18b: Xa_Va_II => Xa_Va + mIIa
   rate = compartment_1 * k1 * species_79
   with k1 = 63.5
23. R19: Xa_Va + mIIa => Xa_Va + IIa
   rate = compartment_1 * k1 * species_23 * species_25
   with k1 = 1.5e+07
24. R20: Xa + TFPI <=> Xa_TFPI
   rate = compartment_1 * function_1(k1, species_6, species_26, k2, parameter_3, species_27)
   with k1 = 900000, k2 = 0.00036
25. R21: TF_VIIa_Xa + TFPI <=> TF_VIIa_Xa_TFPI
   rate = compartment_1 * (k1 * species_10 * species_26 - k2 * species_28)
   with k1 = 3.2e+08, k2 = 0.011
26. R22: TF_VIIa + Xa_TFPI => TF_VIIa_Xa_TFPI
   rate = compartment_1 * k1 * species_4 * species_27
   with k1 = 5e+07
27. R23: Xa + ATIII => Xa_ATIII
   rate = compartment_1 * k1 * species_6 * species_29
   with k1 = 1500
28. R24: mIIa + ATIII => mIIa_ATIII
   rate = compartment_1 * k1 * species_25 * species_29
   with k1 = 7100
29. R25: IXa + ATIII => IXa_ATIII
   rate = compartment_1 * k1 * species_13 * species_29
   with k1 = 490
30. R26: IIa + ATIII => IIa_ATIII
   rate = compartment_1 * k1 * species_7 * species_29
   with k1 = 7100
31. R27: TF_VIIa + ATIII => TF_VIIa_ATIII
   rate = compartment_1 * k1 * species_4 * species_29
   with k1 = 230
32. R28: Boc_VPR_MCA + IIa <=> Boc_VPR_MCA_IIa
   rate = compartment_1 * (k1 * species_36 * species_7 - k2 * species_37)
   with k1 = 1e+08, k2 = 6100
33. R28b: Boc_VPR_MCA_IIa => Boc_VPR + AMC + IIa
   rate = compartment_1 * k1 * species_37
   with k1 = 53.8
34. R29: XII => XIIa
   rate = compartment_1 * k1 * species_39
   with k1 = 0.0005
35. R30: XIIa + XII <=> XIIa_XII
   rate = compartment_1 * function_1(k1, species_40, species_39, k2, parameter_3, species_41)
   with k1 = 1e+08, k2 = 750
36. R30b: XIIa_XII => 2 XIIa
   rate = compartment_1 * k1 * species_41
   with k1 = 0.033
37. R31: XIIa + PK <=> XIIa_PK
   rate = compartment_1 * function_1(k1, species_40, species_42, k2, parameter_3, species_43)
   with k1 = 1e+08, k2 = 3600
38. R31b: XIIa_PK => XIIa + K
   rate = compartment_1 * k1 * species_43
   with k1 = 40
39. R32: XII + K <=> XII_K
   rate = compartment_1 * function_1(k1, species_39, species_44, k2, parameter_3, species_45)
   with k1 = 1e+08, k2 = 45.3
40. R32b: XII_K => XIIa + K
   rate = compartment_1 * k1 * species_45
   with k1 = 5.7
41. R33: PK + K => 2 K
   rate = compartment_1 * k1 * species_42 * species_44
   with k1 = 27000
42. R34: K => K.inhibited
   rate = compartment_1 * k1 * species_44
   with k1 = 0.011
43. R35: XIIa + CTI <=> XIIa_CTI
   rate = compartment_1 * (k1 * species_40 * species_47 - k2 * species_48)
   with k1 = 1e+08, k2 = 2.4
44. R36: XIIa + C1inh => XIIa_C1inh
   rate = compartment_1 * k1 * species_40 * species_49
   with k1 = 3600
45. R37: XIIa + ATIII => XIIa_ATIII
   rate = compartment_1 * k1 * species_40 * species_29
   with k1 = 21.6
46. R38: XI + IIa <=> XI_IIa
   rate = compartment_1 * (k1 * species_51 * species_7 - k2 * species_52)
   with k1 = 1e+08, k2 = 5
47. R38b: XI_IIa => XIa + IIa
   rate = compartment_1 * k1 * species_52
   with k1 = 0.00013
48. R39: XIIa + XI <=> XIIa_XI
   rate = compartment_1 * function_1(k1, species_40, species_51, k2, parameter_3, species_54)
   with k1 = 1e+08, k2 = 200
49. R39b: XIIa_XI => XIIa + XIa
   rate = compartment_1 * k1 * species_54
   with k1 = 0.00057
50. R40: XIa + XI => 2 XIa
   rate = compartment_1 * k1 * species_53 * species_51
   with k1 = 3.19e+06
51. R41: XIa + ATIII => XIa_ATIII
   rate = compartment_1 * k1 * species_53 * species_29
   with k1 = 320
52. R42: XIa + C1inh => XIa_C1inh
   rate = compartment_1 * k1 * species_53 * species_49
   with k1 = 1800
53. R43: XIa + alpha1AT => XIa_alpha1AT
   rate = compartment_1 * k1 * species_53 * species_57
   with k1 = 100
54. R44: XIa + alpha2AP => XIa_alpha2AP
   rate = compartment_1 * k1 * species_53 * species_59
   with k1 = 4300
55. R45: XIa + IX <=> XIa_IX
   rate = compartment_1 * function_1(k1, species_53, species_11, k2, parameter_3, species_60)
   with k1 = 1e+08, k2 = 41
56. R45b: XIa_IX => XIa + IXa
   rate = compartment_1 * k1 * species_60
   with k1 = 7.7
57. R46: IXa + X <=> IXa_X
   rate = compartment_1 * function_1(k1, species_13, species_9, k2, parameter_3, species_61)
   with k1 = 1e+08, k2 = 0.64
58. R46b: IXa_X => IXa + Xa
   rate = compartment_1 * k1 * species_61
   with k1 = 0.0007
59. R47: Xa + VIII <=> Xa_VIII
   rate = compartment_1 * function_1(k1, species_6, species_15, k2, parameter_3, species_62)
   with k1 = 1e+08, k2 = 2.1
60. R47b: Xa_VIII => Xa + VIIIa
   rate = compartment_1 * k1 * species_62
   with k1 = 0.023
61. R48: VIIa + IX <=> VIIa_IX
   rate = compartment_1 * (k1 * species_5 * species_11 - k2 * species_63)
   with k1 = 1e+08, k2 = 0.9
62. R48b: VIIa_IX => VIIa + IXa
   rate = compartment_1 * k1 * species_63
   with k1 = 3.6e-05
63. R49: VIIa + X <=> VIIa_X
   rate = compartment_1 * function_1(k1, species_5, species_9, k2, parameter_3, species_64)
   with k1 = 1e+08, k2 = 210
64. R49b: VIIa_X => VIIa + Xa
   rate = compartment_1 * k1 * species_64
   with k1 = 1.6e-06
65. R50: Fbg + IIa <=> Fbg_IIa
   rate = compartment_1 * (k1 * species_65 * species_7 - k2 * species_66)
   with k1 = 1e+08, k2 = 636
66. R50b: Fbg_IIa => Fbn1 + IIa + FPA
   rate = compartment_1 * k1 * species_66
   with k1 = 84
67. R51: Fbn1 + IIa <=> Fbn1_IIa
   rate = compartment_1 * (k1 * species_68 * species_7 - k2 * species_69)
   with k1 = 1e+08, k2 = 742.6
68. R51b: Fbn1_IIa => Fbn2 + IIa + FPB
   rate = compartment_1 * k1 * species_69
   with k1 = 7.4
69. R52: 2 Fbn1 <=> Fbn1x2
   rate = compartment_1 * (k1 * species_68^2 - k2 * species_72)
   with k1 = 1e+06, k2 = 0.064
70. R53: Fbn1x2 + IIa <=> Fbn1x2_IIa
   rate = compartment_1 * (k1 * species_72 * species_7 - k2 * species_73)
   with k1 = 1e+08, k2 = 701
71. R53b: Fbn1x2_IIa => Fbn2x2 + IIa + FPB
   rate = compartment_1 * k1 * species_73
   with k1 = 49
72. R54: Fbn2 + IIa <=> Fbn2_IIa
   rate = compartment_1 * (k1 * species_71 * species_7 - k2 * species_75)
   with k1 = 1e+08, k2 = 1000
73. R55: Fbn1x2_IIa + ATIII => Fbn1x2_IIa_ATIII
   rate = compartment_1 * k1 * species_73 * species_29
   with k1 = 16000
74. R56: Fbn1_IIa + ATIII => Fbn1_IIa_ATIII
   rate = compartment_1 * k1 * species_69 * species_29
   with k1 = 16000
75. R57: Fbn2_IIa + ATIII => Fbn2_IIa_ATIII
   rate = compartment_1 * k1 * species_75 * species_29
   with k1 = 10000

Rules and equations
- parameter_2 = parameter_1^1.6123 / (parameter_1^1.6123 + 2.4279e-09^1.6123)
- parameter_4 = parameter_6 + (1 - parameter_6) * parameter_2
- d(parameter_3)/dt = parameter_5 * (parameter_4 - parameter_3)

Functions
- function_1(k1, substrate1, substrate2, k2, epsilon, product) = k1 * substrate1 * substrate2 - k2 * product / epsilon

Parameters
parameter_1 (IIa*) = 0; parameter_3 (epsilon) = 0.01; parameter_5 (k) = 0.005; parameter_6 (epsilon_max_0) = 0.01

Initial assignments
- parameter_3 = parameter_6

Events
- max: when sin(time * 100) > 0, set parameter_1 = {species_7 if parameter_1 < species_7; otherwise parameter_1}
- dilution event: when time > 0, set compartment_1 = compartment_1 * 5